apobb.1 (ZFIN:ZDB-GENE-030131-9732)
GO-CAM causal activity model. Organism: Danio rerio.

Annotated activities:
- apobb.1 acts causally upstream of or within cellular response to xenobiotic stimulus [direct assay: PMID 18618001]